Organism: Picea mariana (Black spruce) (Abies mariana)

Member: Chalcone synthase 7, gene CSF7, UniProt Q9M5M0, EC 2.3.1.74
  (E)-4-coumaroyl-CoA + 3 malonyl-CoA + 3 H(+) = 2',4,4',6'-tetrahydroxychalcone + 3 CO2 + 4 CoA [RHEA:11128]
  Function: The primary product of this enzyme is 4,2',4',6'-tetrahydroxychalcone (also termed naringenin-chalcone or chalcone) which can under specific conditions spontaneously isomerize into naringenin.

Pathway: flavonoid biosynthesis (secondary metabolite biosynthesis) in Picea mariana (Black spruce) (Abies mariana).
